DGKI, diacylglycerol kinase, iota (Homo sapiens)

Lipid-related gene in the LIPID MAPS Proteome Database (LMP006734). Gene ID 9162. UniProt O75912.

Synonyms: DGK-IOTA
Alternate names: diacylglycerol kinase iota; DAG kinase iota; diglyceride kinase iota
Map Location: 7q32.3-q33
EC Number: 2.7.1.107
Summary: This gene is a member of the type IV diacylglycerol kinase subfamily. Diacylglycerol kinases regulate the intracellular concentration of diacylglycerol through its phosphorylation, producing phosphatidic acid. The specific role of the enzyme encoded by this gene is undetermined, however, it may play a crucial role in the production of phosphatidic acid in the retina or in recessive forms of retinal degeneration. [provided by RefSeq, Jul 2008]
Catalytic Activity: ATP + 1,2-diacyl-sn-glycerol = ADP + 1,2- diacyl-sn-glycerol 3-phosphate.
Similarity: Belongs to the eukaryotic diacylglycerol kinase family.
Similarity: Contains 1 DAGKc domain. {ECO
Similarity: Contains 2 ANK repeats. {ECO
Similarity: Contains 2 phorbol-ester/DAG-type zinc fingers.
Subcellular Location: Cytoplasm. Nucleus.
KEGG pathways: Glycerolipid metabolism; Glycerophospholipid metabolism; Metabolic pathways
Reactome pathways: GPCR downstream signaling
GO function: ATP binding (IEA); diacylglycerol kinase activity (TAS); GTPase inhibitor activity (IEA); metal ion binding (IEA); NAD+ kinase activity (IEA)
GO process: blood coagulation (TAS); intracellular signal transduction (IEA); platelet activation (TAS); positive regulation of Ras protein signal transduction (IEA); protein kinase C-activating G-protein coupled receptor signaling pathway (IEA); regulation of Rap GTPase activity (IEA)
GO component: cytoplasm (TAS); guanyl-nucleotide exchange factor complex (IEA); nucleus (IDA); perinuclear region of cytoplasm (IEA); plasma membrane (TAS)
Domains: ATP-NAD kinase-like domain; Ankyrin repeat; Ankyrin repeat-containing domain; Diacylglycerol kinase, accessory domain; Diacylglycerol kinase, catalytic domain; Protein kinase C-like, phorbol ester/diacylglycerol-binding domain